Reactions with no subsystem in Pseudomonas putida (part 6 of 7)
Subsystem of Nogales2020 - Genome-scale metabolic network of Pseudomonas putida (iJN1462) (BioModels BIOMD0000001093), a genome-scale metabolic model of Pseudomonas putida. It holds 1055 reactions and 483 genes.

768. Apolipoprotein N acyltransferase  phosphatidylglycerol  periplasm
   Applipoprotein + Phosphatidylglycerol (dihexadec-9-enoyl, n-C16:1) => 2-Acyl-sn-glycero-3-phosphoglycerol (n-C16:1) + Lipoprotein acylated C161  (periplasm)
   Genes: lnt [PP_4790] and PP_5226

769. Esterified fatty acid cistrans isomerase  pg161
   Phosphatidylglycerol (dihexadec-9-enoyl, n-C16:1) <=> Phosphatidylglycerol dihexadec 9E enoyl n C161 trans  (periplasm)
   Genes: cti [PP_2376]

770. Phospholipase A1 (phosphatidylglycerol, n-C16:1) (periplasm)
   H2O + Phosphatidylglycerol (dihexadec-9-enoyl, n-C16:1) => 2-Acyl-sn-glycero-3-phosphoglycerol (n-C16:1) + H+ + Hexadecenoate (n-C16:1)  (periplasm)

771. Phospholipase A2 (phosphatidylglycerol, n-C16:1) (periplasm)
   H2O + Phosphatidylglycerol (dihexadec-9-enoyl, n-C16:1) => 1-Acyl-sn-glycero-3-phosphoglycerol (n-C16:1) + H+ + Hexadecenoate (n-C16:1)  (periplasm)

772. Lysophospholipase L1 (2-acylglycerophosphoglycerol, n-C16:1) (periplasm)
   1-Acyl-sn-glycero-3-phosphoglycerol (n-C16:1) + H2O => Glycerophosphoglycerol + H+ + Hexadecenoate (n-C16:1)  (periplasm)
   Genes: tesA [PP_2318]

773. Cardiolipin synthase (periplasmic, n-C18:0)
   2 Phosphatidylglycerol (dioctadecanoyl, n-C18:0) <=> Cardiolipin (tetraoctadecanoyl, n-C18:0) + Glycerol  (periplasm)
   Genes: clsA [PP_5364] or clsB [PP_3264]

774. Cardiolipin hydrolase (periplasm, n-C18:0)
   Cardiolipin (tetraoctadecanoyl, n-C18:0) + H2O => H+ + 1,2-dioctadecanoyl-sn-glycerol 3-phosphate + Phosphatidylglycerol (dioctadecanoyl, n-C18:0)  (periplasm)

775. Apolipoprotein N acyltransferase  phosphatidylglycerol  periplasm
   Applipoprotein + Phosphatidylglycerol (dioctadecanoyl, n-C18:0) => 2-Acyl-sn-glycero-3-phosphoglycerol (n-C18:0) + Lipoprotein acylated C180  (periplasm)
   Genes: lnt [PP_4790] and PP_5226

776. Phospholipase A1 (phosphatidylglycerol, n-C18:0) (periplasm)
   H2O + Phosphatidylglycerol (dioctadecanoyl, n-C18:0) => 2-Acyl-sn-glycero-3-phosphoglycerol (n-C18:0) + H+ + Octadecanoate (n-C18:0)  (periplasm)

777. Phospholipase A2 (phosphatidylglycerol, n-C18:0) (periplasm)
   H2O + Phosphatidylglycerol (dioctadecanoyl, n-C18:0) => 1-Acyl-sn-glycero-3-phosphoglycerol (n-C18:0) + H+ + Octadecanoate (n-C18:0)  (periplasm)

778. Lysophospholipase L1 (2-acylglycerophosphoglycerol, n-C18:0) (periplasm)
   1-Acyl-sn-glycero-3-phosphoglycerol (n-C18:0) + H2O => Glycerophosphoglycerol + H+ + Octadecanoate (n-C18:0)  (periplasm)
   Genes: tesA [PP_2318]

779. Cardiolipin synthase (periplasmic, n-C18:1)
   2 Phosphatidylglycerol (dioctadec-11-enoyl, n-C18:1) <=> Cardiolipin (tetraoctadec-11-enoyl, n-C18:1) + Glycerol  (periplasm)
   Genes: clsA [PP_5364] or clsB [PP_3264]

780. Esterified fatty acid cistrans isomerase  clpn181
   Cardiolipin (tetraoctadec-11-enoyl, n-C18:1) <=> Cardiolipin tetraoctadec 11E enoyl n C181 trans  (periplasm)
   Genes: cti [PP_2376]

781. Cardiolipin hydrolase (periplasm, n-C18:1)
   Cardiolipin (tetraoctadec-11-enoyl, n-C18:1) + H2O => H+ + 1,2-dioctadec-11-enoyl-sn-glycerol 3-phosphate + Phosphatidylglycerol (dioctadec-11-enoyl, n-C18:1)  (periplasm)

782. Apolipoprotein N acyltransferase  phosphatidylglycerol  periplasm
   Applipoprotein + Phosphatidylglycerol (dioctadec-11-enoyl, n-C18:1) => 2-Acyl-sn-glycero-3-phosphoglycerol (n-C18:1) + Lipoprotein acylated C181  (periplasm)
   Genes: lnt [PP_4790] and PP_5226

783. Esterified fatty acid cistrans isomerase  pg181
   Phosphatidylglycerol (dioctadec-11-enoyl, n-C18:1) <=> Phosphatidylglycerol dioctadec 11E enoyl n C181 trans  (periplasm)
   Genes: cti [PP_2376]

784. Phospholipase A1  phosphatidylglycerol  n C181   periplasm
   H2O + Phosphatidylglycerol (dioctadec-11-enoyl, n-C18:1) => 2-Acyl-sn-glycero-3-phosphoglycerol (n-C18:1) + H+ + Vaccenic acid  (periplasm)

785. Phospholipase A2  phosphatidylglycerol  n C181   periplasm
   H2O + Phosphatidylglycerol (dioctadec-11-enoyl, n-C18:1) => 1-Acyl-sn-glycero-3-phosphoglycerol (n-C18:1) + H+ + Vaccenic acid  (periplasm)

786. Lysophospholipase L1  2 acylglycerophosphoglycerol  n C181   periplasm
   1-Acyl-sn-glycero-3-phosphoglycerol (n-C18:1) + H2O => Glycerophosphoglycerol + H+ + Vaccenic acid  (periplasm)
   Genes: tesA [PP_2318]

787. Phosphatidylglycerol phosphate phosphatase (periplasm, n-C14:0)
   H2O + Phosphatidylglycerophosphate (ditetradecanoyl, n-C14:0) => Phosphatidylglycerol (ditetradecanoyl, n-C14:0) + Phosphate  (periplasm)
   Genes: pgpA [PP_0520]

788. Phosphatidylglycerol phosphate phosphatase (periplasm, n-C14:1)
   H2O + Phosphatidylglycerophosphate (ditetradec-7-enoyl, n-C14:1) => Phosphatidylglycerol (ditetradec-7-enoyl, n-C14:1) + Phosphate  (periplasm)
   Genes: pgpA [PP_0520]

789. Phosphatidylglycerol phosphate phosphatase (periplasm, n-C16:0), EC 3.1.3.27
   H2O + Phosphatidylglycerophosphate (dihexadecanoyl, n-C16:0) => Phosphatidylglycerol (dihexadecanoyl, n-C16:0) + Phosphate  (periplasm)
   Genes: pgpA [PP_0520]

790. Phosphatidylglycerol phosphate phosphatase (periplasm, n-C16:1), EC 3.1.3.27
   H2O + Phosphatidylglycerophosphate (dihexadec-9-enoyl, n-C16:1) => Phosphatidylglycerol (dihexadec-9-enoyl, n-C16:1) + Phosphate  (periplasm)
   Genes: pgpA [PP_0520]

791. Phosphatidylglycerol phosphate phosphatase (periplasm, n-C18:0), EC 3.1.3.27
   H2O + Phosphatidylglycerophosphate (dioctadecanoyl, n-C18:0) => Phosphatidylglycerol (dioctadecanoyl, n-C18:0) + Phosphate  (periplasm)
   Genes: pgpA [PP_0520]

792. Phosphatidylglycerol phosphate phosphatase (periplasm, n-C18:1), EC 3.1.3.27
   H2O + Phosphatidylglycerophosphate (dioctadec-11-enoyl, n-C18:1) => Phosphatidylglycerol (dioctadec-11-enoyl, n-C18:1) + Phosphate  (periplasm)
   Genes: pgpA [PP_0520]

793. Esterified fatty acid cistrans isomerase  pe161
   Phosphatidylethanolamine (dihexadec-9enoyl, n-C16:1) <=> Phosphatidylethanolamine dihexadec 9E enoyl n C161 trans  (periplasm)
   Genes: cti [PP_2376]

794. Esterified fatty acid cistrans isomerase  pe181
   Phosphatidylethanolamine (dioctadec-11-enoyl, n-C18:1) <=> Phosphatidylethanolamine dioctadec 11E enoyl n C181 trans  (periplasm)
   Genes: cti [PP_2376]

795. Phospholipase A1 (phosphatidylethanolamine, n-C16:0) (periplasm), EC 3.1.1.32
   H2O + Phosphatidylethanolamine (dihexadecanoyl, n-C16:0) => 2-Acyl-sn-glycero-3-phosphoethanolamine (n-C16:0) + H+ + Hexadecanoate (n-C16:0)  (periplasm)

796. Phospholipase A1 (phosphatidylethanolamine, n-C16:1) (periplasm)
   H2O + Phosphatidylethanolamine (dihexadec-9enoyl, n-C16:1) => 2-Acyl-sn-glycero-3-phosphoethanolamine (n-C16:1) + H+ + Hexadecenoate (n-C16:1)  (periplasm)

797. Phospholipase A1 (phosphatidylethanolamine, n-C18:0) (periplasm), EC 3.1.1.32
   H2O + Phosphatidylethanolamine (dioctadecanoyl, n-C18:0) => 2-Acyl-sn-glycero-3-phosphoethanolamine (n-C18:0) + H+ + Octadecanoate (n-C18:0)  (periplasm)

798. Phospholipase A1  phosphatidylethanolamine  n C181   periplasm
   H2O + Phosphatidylethanolamine (dioctadec-11-enoyl, n-C18:1) => 2-Acyl-sn-glycero-3-phosphoethanolamine (n-C18:1) + H+ + Vaccenic acid  (periplasm)

799. Phospholipase A2 (phosphatidylethanolamine, n-C16:0) (periplasm)
   H2O + Phosphatidylethanolamine (dihexadecanoyl, n-C16:0) => 1-Acyl-sn-glycero-3-phosphoethanolamine (n-C16:0) + H+ + Hexadecanoate (n-C16:0)  (periplasm)

800. Lysophospholipase L1 (2-acylglycerophosphoethanolamine, n-C16:0) (periplasm)
   1-Acyl-sn-glycero-3-phosphoethanolamine (n-C16:0) + H2O => Sn-Glycero-3-phosphoethanolamine + H+ + Hexadecanoate (n-C16:0)  (periplasm)
   Genes: tesA [PP_2318]

801. Phospholipase A2 (phosphatidylethanolamine, n-C16:1) (periplasm)
   H2O + Phosphatidylethanolamine (dihexadec-9enoyl, n-C16:1) => 1-Acyl-sn-glycero-3-phosphoethanolamine (n-C16:1) + H+ + Hexadecenoate (n-C16:1)  (periplasm)

802. Lysophospholipase L1 (2-acylglycerophosphoethanolamine, n-C16:1) (periplasm)
   1-Acyl-sn-glycero-3-phosphoethanolamine (n-C16:1) + H2O => Sn-Glycero-3-phosphoethanolamine + H+ + Hexadecenoate (n-C16:1)  (periplasm)
   Genes: tesA [PP_2318]

803. Phospholipase A2 (phosphatidylethanolamine, n-C18:0) (periplasm)
   H2O + Phosphatidylethanolamine (dioctadecanoyl, n-C18:0) => 1-Acyl-sn-glycero-3-phosphoethanolamine (n-C18:0) + H+ + Octadecanoate (n-C18:0)  (periplasm)

804. Lysophospholipase L1 (2-acylglycerophosphoethanolamine, n-C18:0) (periplasm)
   1-Acyl-sn-glycero-3-phosphoethanolamine (n-C18:0) + H2O => Sn-Glycero-3-phosphoethanolamine + H+ + Octadecanoate (n-C18:0)  (periplasm)
   Genes: tesA [PP_2318]

805. Phospholipase A2  phosphatidylethanolamine  n C181   periplasm
   H2O + Phosphatidylethanolamine (dioctadec-11-enoyl, n-C18:1) => 1-Acyl-sn-glycero-3-phosphoethanolamine (n-C18:1) + H+ + Vaccenic acid  (periplasm)

806. Lysophospholipase L1  2 acylglycerophosphoethanolamine  n C181   periplasm
   1-Acyl-sn-glycero-3-phosphoethanolamine (n-C18:1) + H2O => Sn-Glycero-3-phosphoethanolamine + H+ + Vaccenic acid  (periplasm)
   Genes: tesA [PP_2318]

807. Pseudomonas LPS O antigen ligase  periplasm
   Lipopolysaccharide core Pputida + Undecaprenyl diphospho 2 acetamido 2 deoxy D quinovose => H+ + Lipopolysacharide LPS from P putida KT2440 + Undecaprenyl diphosphate  (periplasm)
   Genes: wzy [PP_4936]

808. Undecaprenyl-diphosphatase (periplasm)
   H2O + Undecaprenyl diphosphate => H+ + Phosphate + Undecaprenyl phosphate  (periplasm)
   Genes: uppP [PP_2862]

809. Inorganic diphosphatase, EC 3.6.1.1
   H2O + Diphosphate => H+ + 2 Phosphate  (cytosol)
   Genes: ppa [PP_0538] or surE [PP_1620] or ppx [PP_5216]

810. Polyphosphate kinase
   ATP + Phosphate <=> ADP + Diphosphate  (cytosol)
   Genes: ppk [PP_5217]

811. Protoporphyrinogen oxidase (aerobic), EC 1.3.3.4
   1.5 O2 + Protoporphyrinogen IX => 3 H2O + Protoporphyrin  (cytosol)
   Genes: PP_0189

812. Peptide pqqA ligase  glutamate tyrosine ligase
   Peptide pqqA from Pseudomonas putida MWTKPAYTDLRIGFEVTMYFANR => 2 H+ + Peptide pqqA from pseudomonas cycled  (cytosol)
   Genes: pqqA [PP_0380] and pqqE [PP_0376]

813. PqqF endopeptidase
   4 H2O + Peptide pqqA from pseudomonas cycled => 2 amino 4 5 2 amino 2 carboxylatoethyl 2 hydroxyphenylpentanedioate + Tripeptide derivated from pqq biosynthesis  (cytosol)
   Genes: pqqF [PP_0381]

814. Pyrroloquinolone quinone biosynthesis  3pqq
   2 amino 4 5 2 amino 2 carboxylatoethyl 2 hydroxyphenylpentanedioate <=> 2 amino 4 3 2 amino 2 carboxylatoethyl 6 oxocyclohexa 1 4 dien 1 ylpentanedioate  (cytosol)

815. Pyrroloquinoline quinone biosynthesis  2pqq
   2 amino 4 3 2 amino 2 carboxylatoethyl 6 oxocyclohexa 1 4 dien 1 ylpentanedioate <=> 6 2 amino 2 carboxylatoethyl 1 2 3 4 tetrahydroquinoline 2 4 dicarboxylate + H2O  (cytosol)

816. Pyrroloquinoline quinone biosynthesis  1pqq
   6 2 amino 2 carboxylatoethyl 1 2 3 4 tetrahydroquinoline 2 4 dicarboxylate + O2 <=> 6 2 amino 2 carboxylatoethyl 7 hydroxy 8 oxo 1 2 3 4 7 8 hexahydroquinoline 2 4 dicarboxylate  (cytosol)

817. Pyrroloquinoline quinone synthase
   6 2 amino 2 carboxylatoethyl 7 hydroxy 8 oxo 1 2 3 4 7 8 hexahydroquinoline 2 4 dicarboxylate + 3 O2 <=> 2 Hydrogen peroxide + 2 H2O + Reduced pyrroloquinoline-quinone  (cytosol)
   Genes: pqqC [PP_0378]

818. Pyoverdine maduration I
   Ferribactin Pputida KT2440 specific => Pyoverdine precursor I  (periplasm)
   Genes: pvdN [PP_4214] and pvdO [PP_4215] and pvdP [PP_4212]

819. Pyoverdine maduration 2
   Pyoverdine precursor I => Pyoverdine P putida specific  (periplasm)
   Genes: pvdM [PP_4213]

820. Quinate dehydrogenase  NADP
   NADP+ + Quinate <=> 3-Dehydroquinate + H+ + NADPH  (cytosol)
   Genes: PP_2406 or PP_3002

821. Ribose 1-phosphokinase
   ATP + Alpha-D-Ribose 1-phosphate => ADP + H+ + D-Ribose 1,5-bisphosphate  (cytosol)

822. Ribokinase, EC 2.7.1.15
   ATP + D-Ribose => ADP + H+ + Alpha-D-Ribose 5-phosphate  (cytosol)
   Genes: rbsK [PP_2458]

823. Rubredoxin oxidoreductase
   NADH + 2 Rubredoxin oxidized <=> H+ + NAD+ + 2 Rubredoxin reduced  (cytosol)
   Genes: PP_5371 or (rubA [PP_5315] and alkT [PP_5314])

824. GDP 4 dehydro 6 deoxy D mannose reductase
   GDP-4-dehydro-6-deoxy-D-mannose + H+ + NADPH => GDP D rhamnose + NADP+  (cytosol)
   Genes: rmd [PP_1800]

825. Selenate adenylyltransferase, EC 2.7.7.4
   ATP + H+ + Selenate => Adenylylselenate + Diphosphate  (cytosol)
   Genes: cysD [PP_1303] and cysNC [PP_1304]

826. Adenylyl-selenate kinase, EC 2.7.1.25
   Adenylylselenate + ATP => 3'-Phosphoadenylylselenate + ADP + H+  (cytosol)
   Genes: cysD [PP_1303] and cysNC [PP_1304]

827. Phosphoadenylyl selenate reductase  thioredoxin
   3'-Phosphoadenylylselenate + Reduced thioredoxin => 2 H+ + Adenosine 3',5'-bisphosphate + Selenite + Oxidized thioredoxin  (cytosol)
   Genes: (cysH [PP_2328] and trxA [PP_5215]) or (cysH [PP_2328] and trxC [PP_5069]) or (cysH [PP_2328] and trx [PP_0510])

828. Phosphoadenylyl selenate reductase  glutaredoxin
   3'-Phosphoadenylylselenate + Glutaredoxin (reduced) => Glutaredoxin (oxidized) + 2 H+ + Adenosine 3',5'-bisphosphate + Selenite  (cytosol)
   Genes: (cysH [PP_2328] and grx [PP_2958]) or (cysH [PP_2328] and grxC [PP_5054])

829. Glutaredoxin reductase, EC 1.8.4.2
   Glutaredoxin (oxidized) + 2 Reduced glutathione => Glutaredoxin (reduced) + Oxidized glutathione  (cytosol)
   Genes: grxC [PP_5054] or grx [PP_2958]

830. Adenosine 5  phosphosulfate reductase
   Adenosine 5'-phosphosulfate + Glutaredoxin (reduced) => AMP + Glutaredoxin (oxidized) + 2 H+ + Sulfite  (cytosol)
   Genes: (cysH [PP_2328] and grxC [PP_5054]) or (cysH [PP_2328] and grx [PP_2958])

831. Phosphoadenylyl-sulfate reductase (glutaredoxin), EC 1.8.4.8
   Glutaredoxin (reduced) + 3'-Phosphoadenylyl sulfate => Glutaredoxin (oxidized) + 2 H+ + Adenosine 3',5'-bisphosphate + Sulfite  (cytosol)
   Genes: (cysH [PP_2328] and grxC [PP_5054]) or (cysH [PP_2328] and grx [PP_2958])

832. Selenate glutathione reductase II
   Selenodiglutathione + H+ + NADPH => Glutathiolselenolate + Reduced glutathione + NADP+  (cytosol)

833. Selenate glutathione reductase III
   Glutathiolselenolate + NADPH => Reduced glutathione + NADP+ + Selenide  (cytosol)

834. 2-hydroxyethyldisulfide reductase
   2-hydroxyethyldisulfide + 2 Reduced glutathione => Oxidized glutathione + 2 Mercaptoethanol  (cytosol)
   Genes: yghU [PP_2933]

835. Arsenate reductase, EC 1.20.4.1
   Arsenate + 2 Reduced glutathione => Arsenite + Oxidized glutathione + H2O  (cytosol)
   Genes: yfgD [PP_1645] or PP_1928 or PP_2716

836. Selenomethionine adenosyltransferase, EC 2.5.1.6
   ATP + H2O + Selenomethionine => Phosphate + Diphosphate + Se-Adenosylselenomethionine  (cytosol)
   Genes: metK [PP_4967]

837. Succinate dehyrdogenase
   FADH2 + Ubiquinone-8 <=> FAD + Ubiquinol-8  (cytosol)
   Genes: (etfA [PP_4201] and etfB [PP_4202]) and PP_4203

838. Trans-2-decenoyl-ACP isomerase
   Trans-Dec-2-enoyl-[acyl-carrier protein] <=> Cis-dec-3-enoyl-[acyl-carrier protein] (n-C10:1)  (cytosol)
   Genes: fabA [PP_4174]

839. 3-oxoacyl-[acyl-carrier-protein] synthase (n-C12:1), EC 2.3.1.41
   Cis-dec-3-enoyl-[acyl-carrier protein] (n-C10:1) + H+ + Malonyl-[acyl-carrier protein] => 3-oxo-cis-dodec-5-enoyl-[acyl-carrier protein] + Acyl carrier protein + CO2  (cytosol)
   Genes: fabB [PP_4175]

840. 3-oxoacyl-[acyl-carrier-protein] reductase (n-C12:1), EC 1.1.1.100
   3-oxo-cis-dodec-5-enoyl-[acyl-carrier protein] + H+ + NADPH => (R)-3-hydroxy-cis-dodec-5-enoyl-[acyl-carrier protein] + NADP+  (cytosol)
   Genes: fabG [PP_1914]

841. 3-hydroxyacyl-[acyl-carrier-protein] dehydratase (n-C12:1), EC 4.2.1.61
   (R)-3-hydroxy-cis-dodec-5-enoyl-[acyl-carrier protein] => H2O + Trans-3-cis-5-dodecenoyl-[acyl-carrier protein]  (cytosol)
   Genes: fabA [PP_4174] or fabZ [PP_1602]

842. Enoyl-[acyl-carrier-protein] reductase (NADH) (n-C12:1), EC 1.3.1.9
   H+ + NADH + Trans-3-cis-5-dodecenoyl-[acyl-carrier protein] => Cis-dodec-5-enoyl-[acyl-carrier protein] (n-C12:1) + NAD+  (cytosol)
   Genes: PP_4635

843. 3-oxoacyl-[acyl-carrier-protein] synthase (n-C14:1), EC 2.3.1.41
   Cis-dodec-5-enoyl-[acyl-carrier protein] (n-C12:1) + H+ + Malonyl-[acyl-carrier protein] => 3-oxo-cis-myristol-7-eoyl-[acyl-carrier protein] + Acyl carrier protein + CO2  (cytosol)
   Genes: fabB [PP_4175]

844. 3-oxoacyl-[acyl-carrier-protein] reductase (n-C14:1), EC 1.1.1.100
   3-oxo-cis-myristol-7-eoyl-[acyl-carrier protein] + H+ + NADPH => (R)-3-hydroxy-cis-myristol-7-eoyl-[acyl-carrier protein] + NADP+  (cytosol)
   Genes: fabG [PP_1914]

845. 3-hydroxyacyl-[acyl-carrier-protein] dehydratase (n-C14:1), EC 4.2.1.61
   (R)-3-hydroxy-cis-myristol-7-eoyl-[acyl-carrier protein] => H2O + Trans-3-cis-7-myristoleoyl-[acyl-carrier protein]  (cytosol)
   Genes: fabA [PP_4174] or fabZ [PP_1602]

846. Enoyl-[acyl-carrier-protein] reductase (NADPH) (n-C14:1), EC 1.3.1.10
   H+ + NADPH + Trans-3-cis-7-myristoleoyl-[acyl-carrier protein] => NADP+ + Cis-tetradec-7-enoyl-[acyl-carrier protein] (n-C14:1)  (cytosol)

847. Acyl-(acyl carrier protein):phosphate acyltransferase (C14:1)
   H+ + Phosphate + Cis-tetradec-7-enoyl-[acyl-carrier protein] (n-C14:1) => Acyl carrier protein + Tetradecanoyl-phosphate (n-C14:1)  (cytosol)
   Genes: acpP [PP_1915] and plsX [PP_1912]

848. Fatty-acyl-ACP hydrolase, EC 3.1.2.14
   H2O + Cis-tetradec-7-enoyl-[acyl-carrier protein] (n-C14:1) => Acyl carrier protein + H+ + Tetradecenoate (n-C14:1)  (cytosol)
   Genes: PP_0922

849. 3-oxoacyl-[acyl-carrier-protein] synthase (n-C16:1), EC 2.3.1.41
   H+ + Malonyl-[acyl-carrier protein] + Cis-tetradec-7-enoyl-[acyl-carrier protein] (n-C14:1) => 3-oxo-cis-palm-9-eoyl-[acyl-carrier protein] + Acyl carrier protein + CO2  (cytosol)
   Genes: fabB [PP_4175]

850. 3-oxoacyl-[acyl-carrier-protein] reductase (n-C16:1), EC 1.1.1.100
   3-oxo-cis-palm-9-eoyl-[acyl-carrier protein] + H+ + NADPH => (R)-3-hydroxy-cis-palm-9-eoyl-[acyl-carrier protein] + NADP+  (cytosol)
   Genes: fabG [PP_1914]

851. 3-hydroxyacyl-[acyl-carrier-protein] dehydratase (n-C16:1), EC 4.2.1.61
   (R)-3-hydroxy-cis-palm-9-eoyl-[acyl-carrier protein] => H2O + Trans-3-cis-9-palmitoleoyl-[acyl-carrier protein]  (cytosol)
   Genes: fabA [PP_4174] or fabZ [PP_1602]

852. Enoyl-[acyl-carrier-protein] reductase (NADPH) (n-C16:1), EC 1.3.1.10
   H+ + NADPH + Trans-3-cis-9-palmitoleoyl-[acyl-carrier protein] => Cis-hexadec-9-enoyl-[acyl-carrier protein] (n-C16:1) + NADP+  (cytosol)

853. 2 acyl acyl carrier protein glycerophospho glycerol acyltransferase  n C160
   2-Acyl-sn-glycero-3-phosphoglycerol (n-C16:1) + Cis-hexadec-9-enoyl-[acyl-carrier protein] (n-C16:1) => Acyl carrier protein + Phosphatidylglycerol (dihexadec-9-enoyl, n-C16:1)  (cytosol)
   Genes: PP_1700

854. 2 acyl acyl carrier protein glycerophospho glycerol acyltransferase  n C160
   2-Acyl-sn-glycero-3-phosphoethanolamine (n-C16:1) + Cis-hexadec-9-enoyl-[acyl-carrier protein] (n-C16:1) => Acyl carrier protein + Phosphatidylethanolamine (dihexadec-9enoyl, n-C16:1)  (cytosol)
   Genes: PP_1700

855. Acyl-(acyl carrier protein):phosphate acyltransferase (C16:1)
   H+ + Cis-hexadec-9-enoyl-[acyl-carrier protein] (n-C16:1) + Phosphate => Acyl carrier protein + Hexadecanoyl-phosphate (n-C16:1)  (cytosol)
   Genes: acpP [PP_1915] and plsX [PP_1912]

856. Fatty-acyl-ACP hydrolase, EC 3.1.2.14
   H2O + Cis-hexadec-9-enoyl-[acyl-carrier protein] (n-C16:1) => Acyl carrier protein + H+ + Hexadecenoate (n-C16:1)  (cytosol)
   Genes: PP_0922

857. 3-oxoacyl-[acyl-carrier-protein] synthase (n-C18:1), EC 2.3.1.179
   H+ + Cis-hexadec-9-enoyl-[acyl-carrier protein] (n-C16:1) + Malonyl-[acyl-carrier protein] => 3-oxo-cis-vacc-11-enoyl-[acyl-carrier protein] + Acyl carrier protein + CO2  (cytosol)
   Genes: fabB [PP_4175]

858. 3-oxoacyl-[acyl-carrier-protein] reductase (n-C18:1), EC 1.1.1.100
   3-oxo-cis-vacc-11-enoyl-[acyl-carrier protein] + H+ + NADPH => (R)-3-hydroxy-cis-vacc-11-enoyl-[acyl-carrier protein] + NADP+  (cytosol)
   Genes: fabG [PP_1914]

859. 3-hydroxyacyl-[acyl-carrier-protein] dehydratase (n-C18:1), EC 4.2.1.61
   (R)-3-hydroxy-cis-vacc-11-enoyl-[acyl-carrier protein] => H2O + Trans-3-cis-11-vacceoyl-[acyl-carrier protein]  (cytosol)
   Genes: fabZ [PP_1602] or fabA [PP_4174]

860. Enoyl-[acyl-carrier-protein] reductase (NADPH) (n-C18:1), EC 1.3.1.10
   H+ + NADPH + Trans-3-cis-11-vacceoyl-[acyl-carrier protein] => NADP+ + Cis-octadec-11-enoyl-[acyl-carrier protein] (n-C18:1)  (cytosol)

861. 2 acyl acyl carrier protein glycerophospho glycerol acyltransferase  n C160
   2-Acyl-sn-glycero-3-phosphoglycerol (n-C18:1) + Cis-octadec-11-enoyl-[acyl-carrier protein] (n-C18:1) => Acyl carrier protein + Phosphatidylglycerol (dioctadec-11-enoyl, n-C18:1)  (cytosol)
   Genes: PP_1700

862. 2 acyl acyl carrier protein glycerophospho glycerol acyltransferase  n C160
   2-Acyl-sn-glycero-3-phosphoethanolamine (n-C18:1) + Cis-octadec-11-enoyl-[acyl-carrier protein] (n-C18:1) => Acyl carrier protein + Phosphatidylethanolamine (dioctadec-11-enoyl, n-C18:1)  (cytosol)
   Genes: PP_1700

863. Acyl-(acyl carrier protein):phosphate acyltransferase (C18:1)
   H+ + Cis-octadec-11-enoyl-[acyl-carrier protein] (n-C18:1) + Phosphate => Acyl carrier protein + Octadecanoyl-phosphate (n-C18:1)  (cytosol)
   Genes: acpP [PP_1915] and plsX [PP_1912]

864. Enoyl-[acyl-carrier-protein] reductase (NADPH) (n-C12:1), EC 1.3.1.10
   H+ + NADPH + Trans-3-cis-5-dodecenoyl-[acyl-carrier protein] => Cis-dodec-5-enoyl-[acyl-carrier protein] (n-C12:1) + NADP+  (cytosol)

865. Triacylglycerol lipase  extracellular hexadecanoate
   H2O + Triacylglycerol hexadecanoate => 1,2-Diacyl-sn-glycerol (dihexadecanoyl, n-C16:0) + H+ + Hexadecanoate (n-C16:0)  (extracellular space)
   Genes: lip [PP_4854]

866. Diacyl sn glycerol lipase  extracellular hexadecanoate
   1,2-Diacyl-sn-glycerol (dihexadecanoyl, n-C16:0) + H2O => 1 Acyl sn glycerol hexadecanoate + H+ + Hexadecanoate (n-C16:0)  (extracellular space)
   Genes: lip [PP_4854]

867. Acylglycerol lipase  extracellular hexadecanoate
   1 Acyl sn glycerol hexadecanoate + H2O => Glycerol + H+ + Hexadecanoate (n-C16:0)  (extracellular space)
   Genes: lip [PP_4854]

868. Triacylglycerol lipase  extracellular octadecanoate
   H2O + Triacylglycerol octadecanoate => 1,2-Diacyl-sn-glycerol (dioctadecanoyl, n-C18:0) + H+ + Octadecanoate (n-C18:0)  (extracellular space)
   Genes: lip [PP_4854]

869. Diacyl sn glycerol lipase  extracellular octadecanoate
   1,2-Diacyl-sn-glycerol (dioctadecanoyl, n-C18:0) + H2O => 1 Acyl sn glycerol octadecanoate + H+ + Octadecanoate (n-C18:0)  (extracellular space)
   Genes: lip [PP_4854]

870. Acylglycerol lipase  extracellular octadecanoate
   1 Acyl sn glycerol octadecanoate + H2O => Glycerol + H+ + Octadecanoate (n-C18:0)  (extracellular space)
   Genes: lip [PP_4854]

871. Triacylglycerol lipase  extracellular nC181d9
   H2O + Triacylglycerol nC181d9 => 1 2 Diacyl sn glycerol nC181d9 + H+ + Octadecenoate (n-C18:1)  (extracellular space)
   Genes: lip [PP_4854]

872. Diacyl sn glycerol lipase  extracellular nC181d9
   1 2 Diacyl sn glycerol nC181d9 + H2O => 1 Acyl sn glycerol nC181d9 + H+ + Octadecenoate (n-C18:1)  (extracellular space)
   Genes: lip [PP_4854]

873. Acylglycerol lipase  extracellular nC181d9
   1 Acyl sn glycerol nC181d9 + H2O => Glycerol + H+ + Octadecenoate (n-C18:1)  (extracellular space)
   Genes: lip [PP_4854]

874. Triacylglycerol lipase  extracellular nC181d9d12
   H2O + Triacylglycerol nC182d9d12 => 1 2 Diacyl sn glycerol nC182d9d12 + H+ + Linoleic acid (all cis C18:2) n-6  (extracellular space)
   Genes: lip [PP_4854]

875. Diacyl sn glycerol lipase  extracellular nC181d9d12
   1 2 Diacyl sn glycerol nC182d9d12 + H2O => 1 Acyl sn glycerol nC182d9d12 + H+ + Linoleic acid (all cis C18:2) n-6  (extracellular space)
   Genes: lip [PP_4854]

876. Acylglycerol lipase  extracellular nC181d9d12
   1 Acyl sn glycerol nC182d9d12 + H2O => Glycerol + H+ + Linoleic acid (all cis C18:2) n-6  (extracellular space)
   Genes: lip [PP_4854]

877. TRNA guanosine34 transglycosylase  trnahis
   7-aminomethyl-7-deazaguanine + TRNA(His) => Guanine + L Histidyl tRNA His preQ1 modified  (cytosol)
   Genes: tgt [PP_0833]

878. S adenosylmethioninetRNA ribosyltransferase isomerase  trnahis
   S-Adenosyl-L-methionine + L Histidyl tRNA His preQ1 modified => Adenine + 2 H+ + L-Methionine + L Histidyl tRNA His epoxyqueuosine34  (cytosol)
   Genes: queA [PP_0832]

879. Epoxyqueuosine reductase  trnahis
   H+ + NADH + L Histidyl tRNA His epoxyqueuosine34 => H2O + NAD+ + L Histidyl tRNA His queuosine34  (cytosol)
   Genes: queG [PP_4900]

880. TRNA guanosine34 transglycosylase  trnatyr
   7-aminomethyl-7-deazaguanine + TRNA(Tyr) => Guanine + TRNA Tyr preQ1 modified  (cytosol)
   Genes: tgt [PP_0833]

881. S adenosylmethioninetRNA ribosyltransferase isomerase  trnatyr
   S-Adenosyl-L-methionine + TRNA Tyr preQ1 modified => Adenine + 2 H+ + L-Methionine + Trnatyr epoxyqueuosine34  (cytosol)
   Genes: queA [PP_0832]

882. Epoxyqueuosine reductase  trnatyr
   H+ + NADH + Trnatyr epoxyqueuosine34 => H2O + NAD+ + TRNA tyr queuosine34  (cytosol)
   Genes: queG [PP_4900]

883. TRNA guanosine34 transglycosylase  trnaasp
   7-aminomethyl-7-deazaguanine + TRNA(Asp) => Guanine + TRNA Asp preQ1 modified  (cytosol)
   Genes: tgt [PP_0833]

884. S adenosylmethioninetRNA ribosyltransferase isomerase  trnaasp
   S-Adenosyl-L-methionine + TRNA Asp preQ1 modified => Adenine + 2 H+ + L-Methionine + Trnaasp epoxyqueuosine34  (cytosol)
   Genes: queA [PP_0832]

885. Epoxyqueuosine reductase  trnaasp
   H+ + NADH + Trnaasp epoxyqueuosine34 => H2O + NAD+ + TRNA asp queuosine34  (cytosol)
   Genes: queG [PP_4900]

886. Hydrogen peroxide reductase (thioredoxin), EC 1.11.1.15, 1.11.1.16
   Hydrogen peroxide + Reduced thioredoxin => 2 H2O + Oxidized thioredoxin  (cytosol)
   Genes: (PP_1235 and trxA [PP_5215]) or (PP_1235 and trx [PP_0510]) or (PP_1235 and trxC [PP_5069])

887. TNT nitroreductase 4 Hydroxylamino 2 6 dinitrotoluene
   H+ + 2 NADPH + 2 4 6 Trinitrotoluene => 4 Hydroxylamino 2 6 dinitrotoluene + H2O + 2 NADP+  (cytosol)
   Genes: xenA [PP_1254] or xenB [PP_0920] or PP_2486 or PP_1478 or nemA [PP_3173] or PP_2489 or ecd [PP_2490]

888. 2 4 6 dinitrotoluene meisenheimer dihydrideTNT derived hydroxylamines condensation
   4 Hydroxylamino 2 6 dinitrotoluene + 2 4 6 trinitrotoluene Meisenheimer dihydride complex => N N bis 3 5 dinitrotolyl amine + H2O + Nitrite  (cytosol)
   Genes: PP_s0001

889. TNT nitroreductase 4 Hydroxylamino 2 6 dinitrotoluene
   H+ + 2 NADH + 2 4 6 Trinitrotoluene => 4 Hydroxylamino 2 6 dinitrotoluene + H2O + 2 NAD+  (cytosol)
   Genes: PP_2486 or nfnB [PP_2432]

890. TNT nitroreductase 2 Hydroxylamino 4 6 dinitrotoluene
   H+ + 2 NADPH + 2 4 6 Trinitrotoluene => 2 Hydroxylamino 4 6 dinitrotoluene + H2O + 2 NADP+  (cytosol)
   Genes: xenA [PP_1254] or xenB [PP_0920] or PP_2486 or PP_1478 or nemA [PP_3173] or PP_2489

891. 2 4 6 dinitrotoluene meisenheimer dihydrideTNT derived hydroxylamines condensation
   2 Hydroxylamino 4 6 dinitrotoluene + 2 4 6 trinitrotoluene Meisenheimer dihydride complex => N 2 methyl 3 5 dinitrophenyl 4 methyl 3 5 dinitroaniline + H2O + Nitrite  (cytosol)
   Genes: PP_s0001

892. TNT nitroreductase 2 Hydroxylamino 4 6 dinitrotoluene
   H+ + 2 NADH + 2 4 6 Trinitrotoluene => 2 Hydroxylamino 4 6 dinitrotoluene + H2O + 2 NAD+  (cytosol)
   Genes: PP_2486

893. TNT nitroreductase Meisenheimer monohydride complex forming
   H+ + NADPH + 2 2 4 6 Trinitrotoluene => NADP+ + 2 2 4 6 Trinitrotoluene Meisenheimer monohydride complex  (cytosol)
   Genes: xenB [PP_0920]

894. TNT nitroreductase Meisenheimer dihydride complex forming
   H+ + NADPH + 2 2 4 6 Trinitrotoluene Meisenheimer monohydride complex => NADP+ + 2 2 4 6 trinitrotoluene Meisenheimer dihydride complex  (cytosol)
   Genes: xenB [PP_0920]

895. UDP-N-acetylmuramoyl-L-alanyl-D-glutamyl-meso-2,6-diaminopimelate synthetase, EC 6.3.2.13
   Meso-2,6-Diaminoheptanedioate + ATP + UDP-N-acetylmuramoyl-L-alanyl-D-glutamate => ADP + H+ + Phosphate + UDP-N-acetylmuramoyl-L-alanyl-D-gamma-glutamyl-meso-2,6-diaminopimelate  (cytosol)
   Genes: murE [PP_1332]

896. UDP-N-acetylmuramoyl-L-alanyl-D-glutamyl-meso-2,6-diaminopimeloyl-D-alanyl-D-alanine synthetase, EC 6.3.2.10
   D-Alanyl-D-alanine + ATP + UDP-N-acetylmuramoyl-L-alanyl-D-gamma-glutamyl-meso-2,6-diaminopimelate => ADP + H+ + Phosphate + UDP-N-acetylmuramoyl-L-alanyl-D-glutamyl-meso-2,6-diaminopimeloyl-D-alanyl-D-alanine  (cytosol)
   Genes: murF [PP_1333]

897. Phospho-N-acetylmuramoyl-pentapeptide-transferase (meso-2,6-diaminopimelate), EC 2.7.8.13
   Undecaprenyl phosphate + UDP-N-acetylmuramoyl-L-alanyl-D-glutamyl-meso-2,6-diaminopimeloyl-D-alanyl-D-alanine => Undecaprenyl-diphospho-N-acetylmuramoyl-L-alanyl-D-glutamyl-meso-2,6-diaminopimeloyl-D-alanyl-D-alanine + UMP  (cytosol)
   Genes: mraY [PP_1334]

898. Urate oxidase, EC 1.7.3.3
   H2O + O2 + Urate => 5-Hydroxyisourate + Hydrogen peroxide + H+  (cytosol)
   Genes: puuD [PP_3099]

899. Hydroxyisourate hydrolase, EC 3.5.2.17
   5-Hydroxyisourate + H2O <=> 5-Hydroxy-2-oxo-4-ureido-2,5-dihydro-1H-imidazole-5-carboxylate  (cytosol)
   Genes: pucM [PP_4285]

900. 5-Hydroxy-2-oxo-4-ureido-2,5-dihydro-1H-imidazole-5-carboxylate decarboxylase, spontaneous
   5-Hydroxy-2-oxo-4-ureido-2,5-dihydro-1H-imidazole-5-carboxylate + H+ => Allantoin + CO2  (cytosol)
   Genes: pucL [PP_4287]

901. Allantoinase, EC 3.5.2.5
   Allantoin + H2O => Allantoate + H+  (cytosol)
   Genes: puuE [PP_4286]

902. Allantoate amidohydrolase, EC 3.5.3.9
   Allantoate + 2 H2O + 2 H+ => CO2 + 2 Ammonium + (-)-Ureidoglycolate  (cytosol)
   Genes: allE [PP_3530] or PP_0614 or hyuC [PP_4034]